Caption: A schematic diagram of the roles of the Hog1 protein kinase phosphorylated by the HOG MAPK (Mitogen‐Activated Protein Kinase) pathway in the response of the Saccharomyces cell to the osmotic stress. The diagram is based on the review of Hohmann ().
Paper: Yeast two‐ and three‐species hybrids and high‐sugar fermentation. Matthias Sipiczki. Microb Biotechnol. 2019 Nov;12(6):1101-1108. PMC6801140, F1
Pathway figure: A schematic diagram of the roles of the Hog1 protein kinase phosphorylated by the HOG MAPK (Mitogen‐Activated Protein Kinase) pathway in the response of the Saccharomyces cell to the osmotic stress
